5-nitro-2-(N-3-(4-azidophenyl)propylamino)benzoic acid
Homo sapiens, Comparative Toxicogenomics Database, MeSH C068305

Effects on cell and tissue processes:
- 5-nitro-2-(N-3-(4-azidophenyl)propylamino)benzoic acid results in decreased chloride transmembrane transport, in Erythrocytes, Cell Membrane (PMID 7726565)
